Water Pollutants, Chemical
Clarias gariepinus, Comparative Toxicogenomics Database, MeSH D014874

Water Pollutants, Chemical results in decreased activity of protein:
- ALPL (PMID 19457444)
